TTC4 (tetratricopeptide repeat domain 4)
Signalling relations curated in SPIKE. Organism: Homo sapiens.

Interacts with: TCOF1 (Y2H) [PMID 17145710]; OBI1 (IP) [PMID 17353931]